Pathway figure: Hypothetical scheme about the role of clenbuterol in cardiac ischemia/reperfusion‐induced arrhythmia
Paper: β2‐Adrenergic Receptor Agonist Clenbuterol Protects Against Acute Ischemia/Reperfusion‐Induced Arrhythmia by Regulation of Akt/eNOS/NO/Cx43 Signaling Pathway. Jing Fu, et al. Pharmacol Res Perspect. 2025 Feb;13(1). PMC11774083, F6
Automatic matches of the figure's words to Homo sapiens gene names (unchecked): RASA1, RGS6, GJA1, AKT1, AKT2, AKT3, NOS3, ENO4

Caption: Hypothetical scheme about the role of clenbuterol in cardiac ischemia/reperfusion‐induced arrhythmia. Acute ischemia/reperfusion injury increase non‐phosphorylated Cx43, promotes Cx43 lateralization, and consequently creates a highly arrhythmogenic substrate during early reperfusion. Clenbuterol activates the Akt/eNOS signaling pathway, augments NO bioavailability, maintains Cx43 phosphorylation, ultimately improving arrhythmias induced by ischemia/reperfusion injury
